MARK1 (MAP/microtubule affinity-regulating kinase 1)
Signalling relations curated in SPIKE. Organism: Homo sapiens.

- Upstream: DAPK1 activates (+) MARK1 by physical interaction. activation is phosphorylation independent [Wu 2011, PMID 21311567]
- Downstream: MARK1 activates (+) polarized neurite growth by indirect. through phosphorylation of MAPT (tau), which leads to its dissociation from MTs, making them labile and increasing MT dynamics to enable neurite outgrowth and polarization [Biernat 2002, PMID 12429843]
- Downstream: MARK1 inhibits (-) MAP2 by phosphorylation [Illenberger 1996, PMID 8631898] [Ebneth 1999, PMID 10542369]
- Downstream: MARK1 inhibits (-) MAP4 by phosphorylation [Illenberger 1996, PMID 8631898] [Ebneth 1999, PMID 10542369]
- Downstream: MARK1 inhibits (-) MAPT by phosphorylation [Drewes 1995, PMID 7706316]
- Interacts with: SFN [PMID 15778465]; ALK (Y2H) [PMID 17145710]; YWHAZ (Y2H) [PMID 17145710]; YWHAG (Y2H) [PMID 17145710]; YWHAE (Y2H) [PMID 17145710]